Reaction: Gibberellin A4 (MNXM1364183) + a reduced two electron carrier (MNXM36) + O2 (MNXM735438) = gibberellin A7 (MNXM1364249) + Acceptor (MNXM8975) + 2 H2O (WATER)
Not balanced or not checked.
Compounds:
- Gibberellin A4 (MNXM1364183; keggC:C11864), C19H24O5, charge 0, SMILES C=C1C[C@]23C[C@H]1CC[C@H]2[C@@]12CC[C@H](O)[C@](C)(C(=O)O1)[C@H]2[C@@H]3C(=O)O
- a reduced two electron carrier (MNXM36; metacycM:Donor-H2), H4*, charge 0, SMILES [H][*]([H])([H])[H]
- O2 (MNXM735438; chebi:15379), O2, charge 0, SMILES O=O
- gibberellin A7 (MNXM1364249; chebi:32903), C19H22O5, charge 0, SMILES C=C1C[C@]23C[C@H]1CC[C@H]2[C@@]12C=C[C@H](O)[C@](C)(C(=O)O1)[C@H]2[C@@H]3C(=O)O
- Acceptor (MNXM8975; keggC:C00028)
- H2O (WATER; mnx:WATER), H2O, charge 0, SMILES [H]O[H]

The same reaction in each source database:
- MetaCyc: gibberellin A4 + dioxygen + a reduced two electron carrier => gibberellin A7 + 2 H2O + an oxidized electron carrier
- ModelSEED: O2 + Gibberellin A4 + Donor-H2 = 2 H2O + Gibberellin A7 + Acceptor

Names: RXN-7617.c
EC numbers: 1.14.19; 1.3.3.-
Source identifiers: MetaCyc RXN-7617, ModelSEED rxn24331
MetaNetX MNXR121975
